Tyrosyl-DNA phosphodiesterase 2 (gene TDP2, UniProt O95551, HMDBP14491); also called Tyr-DNA phosphodiesterase 2, hTDP2, 5'-tyrosyl-DNA phosphodiesterase, ETS1-associated protein 2, ETS1-associated protein II, TRAF and TNF receptor-associated protein, Tyrosyl-RNA phosphodiesterase, VPg unlinkase, 5'-Tyr-DNA phosphodiesterase, EAPII

Organism: Homo sapiens
EC: 3.1.4.-
Specific function: DNA repair enzyme that can remove a variety of covalent adducts from DNA through hydrolysis of a 5'-phosphodiester bond, giving rise to DNA with a free 5' phosphate. Catalyzes the hydrolysis of dead-end complexes between DNA and the topoisomerase 2 (TOP2) active site tyrosine residue. The 5'-tyrosyl DNA phosphodiesterase activity can enable the repair of TOP2-induced DNA double-strand breaks/DSBs without the need for nuclease activity, creating a 'clean' DSB with 5'-phosphate termini that are ready for ligation (PubMed:27099339, PubMed:27060144). Thereby, protects the transcription of many genes involved in neurological development and maintenance from the abortive activity of TOP2. Hydrolyzes 5'-phosphoglycolates on protruding 5' ends on DSBs due to DNA damage by radiation and free radicals. Has preference for single-stranded DNA or duplex DNA with a 4 base pair overhang as substrate. Acts as a regulator of ribosome biogenesis following stress. Has also 3'-tyrosyl DNA phosphodiesterase activity, but less efficiently and much slower than TDP1. Constitutes the major if not only 5'-tyrosyl-DNA phosphodiesterase in cells. Also acts as an adapter by participating in the specific activation of MAP3K7/TAK1 in response to TGF-beta: associates with components of the TGF-beta receptor-TRAF6-TAK1 signaling module and promotes their ubiquitination dependent complex formation. Involved in non-canonical TGF-beta induced signaling routes. May also act as a negative regulator of ETS1 and may inhibit NF-kappa-B activation.(Microbial infection) Also acts as a 5'-tyrosyl-RNA phosphodiesterase following picornavirus infection: its activity is hijacked by picornavirus and acts by specifically cleaving the protein-RNA covalent linkage generated during the viral genomic RNA replication steps of a picornavirus infection, without impairing the integrity of viral RNA.
Domains: Exo_endo_phos (PF03372)

Associated metabolites:
TGF-beta

Gene Ontology:
Biological process: viral reproduction; cell surface receptor signaling pathway; double-strand break repair; neuron development
Cellular component: cytoplasm; nucleus; nucleolus; nucleoplasm; PML body; nuclear body; aggresome
Molecular function: magnesium ion binding; manganese ion binding; single-stranded DNA binding; transcription corepressor activity; nuclease activity; 5'-tyrosyl-DNA phosphodiesterase activity; tyrosyl-RNA phosphodiesterase activity

References:
PMID 14574404, PMID 14702039, PMID 15489334, PMID 10931946, PMID 19413330, PMID 18039968, PMID 22814378, PMID 23186163, PMID 21269460, PMID 28112733, PMID 22223895, PMID 10764746, PMID 12743594, PMID 19794497, PMID 21030584, PMID 21980489, PMID 22405347, PMID 21921940, PMID 22822062, PMID 22908287, PMID 24658003, PMID 27099339, PMID 27060144